kif11 (ZFIN:ZDB-GENE-020426-1)
GO-CAM causal activity model. Organism: Danio rerio.

Annotated activities:
- kif11 acts causally upstream of or within regulation of cell cycle [mutant phenotype: PMID 24370453]
- kif11 acts causally upstream of or within angiogenesis [mutant phenotype: PMID 24327603]
- kif11 acts causally upstream of or within neurogenesis [mutant phenotype: PMID 24370453]